A biosynthetic gene cluster
Organism: Alternaria alternata (NCBI taxon 5599)
Biosynthetic class: PKS
Locus: AB444613.1
Annotation: completeness unknown, quality questionable, entry retired (Reference sequence contains only a single gene).

References: PMID 20192828

This cluster makes ACT-Toxin I (MIBiG BGC0001253).

Compounds
ACT-Toxin I: C26H39NO10, 525.2574 Da; SMILES C/C=C(\C)/C(C(C)(C(C(C(=O)NC(C(C)C)C(=O)O[C@H](/C=C/C=C\C=C\C(=O)O)[C@@]1(CO1)C)O)O)O)O; database ids pubchem:101065735